# LEPR (leptin receptor)

Organism: Homo sapiens
Source: PhosphoSitePlus regulatory sites

Modified sites with a known effect (5):
- K879 ubiquitylation: WEDVPNPkNCSWAQG | function: receptor internalization, induced | process: endocytosis, induced | PMID 16482222
- K891 ubiquitylation: AQGLNFQkPETFEHL | function: receptor internalization, induced | process: endocytosis, induced | PMID 16482222
- Y986 phosphorylation: QRQPFVKyATLISNS | process: translation, induced | note: cap-dependent translation | PMID 17726024
- Y1079 phosphorylation: NDKKSIYyLGVTSIK | function: activity, induced | process: transcription, induced | PMID 17726024
- Y1141 phosphorylation: SKKTFASyMPQFQTC | process: transcription, induced; signaling pathway regulation | note: mediates STAT3 phosphorylation and FZD1 expression | PMID 17726024; 20868760

Protein type: Membrane protein, integral; Receptor, cytokine
UniProt: P48357
